# TRNP1
Organism: Homo sapiens
Identifier: Q6NT89
Protein name: TMF-regulated nuclear protein 1

Regulation collected from pathway and interaction resources:
AR (Androgen receptor) regulates transcription of TRNP1 [HTRIdb; PMID 20610535]
E2F4 (Transcription factor E2F4) regulates transcription of TRNP1 [HTRIdb; PMID 17531812]

Intercellular roles and location: intracellular, transmembrane